Regulator: SRSF2 (serine and arginine rich splicing factor 2)
Organism: Homo sapiens
Source: CollecTRI2
Regulator class: transcription cofactor
Content: signed links from curated resources and from text mining of abstracts (ExTRI2); counts in brackets are statements of an increase or a decrease

Activated targets (33):
- WT1 (WT1 transcription factor): ExTRI2; PMID 36905177
- BCL2L2 (BCL2 like 2): ExTRI2; PMID 27690003
- TNFSF10 (TNF superfamily member 10): ExTRI2; PMID 27690003
- SLMAP (sarcolemma associated protein): ExTRI2; PMID 36623729
- KLF6 (KLF transcription factor 6): ExTRI2; PMID 18025108
- TNRC6A (trinucleotide repeat containing adaptor 6A): ExTRI2; PMID 27491955
- GPX4 (glutathione peroxidase 4): ExTRI2; PMID 36834680
- TAT (tyrosine aminotransferase): ExTRI2 (2 up, 0 down); PMID 15123677, 10629063, 15907217
- MCL1 (MCL1 apoptosis regulator, BCL2 family member): ExTRI2; PMID 27690003
- BIRC5 (baculoviral IAP repeat containing 5): ExTRI2; PMID 27690003
- F9 (coagulation factor IX): ExTRI2; PMID 27227676
- VEGFA (vascular endothelial growth factor A): ExTRI2 (2 up, 1 down); PMID 20639906, 37235058, 19645017, 27696675
- TNFRSF1B (TNF receptor superfamily member 1B): ExTRI2; PMID 29331391, 27690003
- AKAP8 (A-kinase anchoring protein 8): ExTRI2; PMID 29930011
- BBC3 (BCL2 binding component 3): ExTRI2; PMID 30375398
- PAH (phenylalanine hydroxylase): ExTRI2 (3 up, 0 down); PMID 35067197, 32348314
- HMGA1 (high mobility group AT-hook 1): ExTRI2; PMID 12761578
- CRADD (CARD and death domain containing adaptor protein): ExTRI2; PMID 29331391, 27690003
- E2F1 (E2F transcription factor 1): ExTRI2; PMID 31833327, 20639906
- BCL2L11 (BCL2 like 11): ExTRI2; PMID 27690003
- LMNA (lamin A/C): ExTRI2; PMID 26999604
- TNFRSF9 (TNF receptor superfamily member 9): ExTRI2; PMID 29331391, 27690003
- BCL2A1 (BCL2 related protein A1): ExTRI2; PMID 27690003
- PLCE1 (phospholipase C epsilon 1): ExTRI2 (3 up, 0 down); PMID 34173324
- KIT (KIT proto-oncogene, receptor tyrosine kinase): ExTRI2; PMID 15824741
- CDKN1A (cyclin dependent kinase inhibitor 1A): ExTRI2 (2 up, 0 down); PMID 21555914
- PRKCD (protein kinase C delta): ExTRI2; PMID 20547768, 35415459
- MAPT (microtubule associated protein tau): ExTRI2 (21 up, 0 down); PMID 21333649, 25402454, 24037441, 29226865, 21470964, 20615469, 26534959, 16231974
- MBP (myelin basic protein): ExTRI2; PMID 7527040
- CFTR (CF transmembrane conductance regulator): ExTRI2; PMID 15472711
- CD276 (CD276 molecule): ExTRI2; PMID 22863587
- HRAS (HRas proto-oncogene, GTPase): ExTRI2; PMID 27195699, 17709397
- SRC (SRC proto-oncogene, non-receptor tyrosine kinase): ExTRI2; PMID 12612063

Repressed targets (20):
- ATR (ATR checkpoint kinase): ExTRI2; PMID 37867192, 29439150
- BMPR2 (bone morphogenetic protein receptor type 2): ExTRI2; PMID 22923426
- CASP2 (caspase 2): ExTRI2 (1 up, 1 down); PMID 22117060, 9689050
- CCND1 (cyclin D1): ExTRI2; PMID 19592491
- CD44 (CD44 molecule (IN blood group)): ExTRI2 (2 up, 1 down); PMID 24173428, 27746021, 26797131
- CDC25C (cell division cycle 25C): ExTRI2; PMID 27552991
- CDH1 (cadherin 1): ExTRI2; PMID 21764905, 26674321
- CSF3R (colony stimulating factor 3 receptor): ExTRI2; PMID 29146882, 31462738, 35941213
- EZH2 (enhancer of zeste 2 polycomb repressive complex 2 subunit): ExTRI2 (1 up, 1 down); PMID 29973461, 23486531, 30194306
- GRM7 (glutamate metabotropic receptor 7): ExTRI2; PMID 20190275
- HMGCS1 (3-hydroxy-3-methylglutaryl-CoA synthase 1): ExTRI2; PMID 30125687
- MDM2 (MDM2 proto-oncogene): ExTRI2, SIGNOR (2 up, 1 down); PMID 27524244, 31662450
- MLH1 (mutL homolog 1): ExTRI2; PMID 28381181
- MST1R (macrophage stimulating 1 receptor): ExTRI2 (1 up, 1 down); PMID 25220236
- PIK3CD (phosphatidylinositol-4,5-bisphosphate 3-kinase catalytic subunit delta): ExTRI2; PMID 36831678
- PTPRC (protein tyrosine phosphatase receptor type C): ExTRI2; PMID 11239462, 10092085
- SMN1 (survival of motor neuron 1, telomeric): ExTRI2 (0 up, 3 down); PMID 28712387, 20190275, 25506695
- SMN2 (survival of motor neuron 2, centromeric): ExTRI2; PMID 25506695
- SRSF1 (serine and arginine rich splicing factor 1): ExTRI2, IntAct; PMID 23663783, 31662450
- TP53 (tumor protein p53): ExTRI2 (1 up, 2 down); PMID 29331391, 27690003, 31662450, 30375398

Targets with no sign in the literature, given a positive sign by the database's default rules (48):
- HBB (hemoglobin subunit beta): ExTRI2; PMID 8361546
- DMD (dystrophin): ExTRI2; PMID 16738009
- STAG3 (STAG3 cohesin complex component): ExTRI2; PMID 37867192
- BCL2L1 (BCL2 like 1): ExTRI2; PMID 18806759, 30485589, 33050987
- GNAS (GNAS complex locus): ExTRI2; PMID 29146882
- SRSF8 (serine and arginine rich splicing factor 8): ExTRI2; PMID 9671500
- ADD3 (adducin 3): ExTRI2; PMID 32373210
- DIABLO (diablo IAP-binding mitochondrial protein): ExTRI2; PMID 27690003
- MELTF (melanotransferrin): ExTRI2; PMID 25717103
- IRF3 (interferon regulatory factor 3): ExTRI2; PMID 37335045
- ACHE (acetylcholinesterase (Yt blood group)): ExTRI2; PMID 23184316, 16116489
- PRCC (proline rich mitotic checkpoint control factor): ExTRI2; PMID 11313942
- TP53BP1 (tumor protein p53 binding protein 1): ExTRI2; PMID 29146882
- HNRNPH1 (heterogeneous nuclear ribonucleoprotein H1): IntAct; PMID 23663783
- STRA8 (stimulated by retinoic acid 8): ExTRI2; PMID 37867192
- BCKDHA (branched chain keto acid dehydrogenase E1 subunit alpha): ExTRI2; PMID 7489505
- RRM2 (ribonucleotide reductase regulatory subunit M2): IntAct; PMID 23663783
- PAGR1 (PAXIP1 associated glutamate rich protein 1): ExTRI2; PMID 11825891
- VIM (vimentin): IntAct; PMID 23663783
- CETN3 (centrin 3): ExTRI2; PMID 36623729
- AURKA (aurora kinase A): IntAct; PMID 23663783
- SIRT5 (sirtuin 5): ExTRI2; PMID 35220131
- AURKB (aurora kinase B): IntAct; PMID 23663783
- HNRNPL (heterogeneous nuclear ribonucleoprotein L): IntAct; PMID 23663783
- SRRM2 (serine/arginine repetitive matrix 2): ExTRI2; PMID 33095160
- EGFR (epidermal growth factor receptor): ExTRI2; PMID 24428911
- HNRNPA2B1 (heterogeneous nuclear ribonucleoprotein A2/B1): ExTRI2; PMID 29146882
- FLT1 (fms related receptor tyrosine kinase 1): ExTRI2; PMID 30674935
- OLR1 (oxidized low density lipoprotein receptor 1): ExTRI2; PMID 25904137
- ACSL3 (acyl-CoA synthetase long chain family member 3): ExTRI2; PMID 37993451
- SRSF7 (serine and arginine rich splicing factor 7): IntAct; PMID 23663783
- RSRC2 (arginine and serine rich coiled-coil 2): IntAct; PMID 23663783
- FYN (FYN proto-oncogene, Src family tyrosine kinase): ExTRI2; PMID 29146882
- ELF5 (E74 like ETS transcription factor 5): ExTRI2; PMID 25889056
- HSPA4 (heat shock protein family A (Hsp70) member 4): ExTRI2; PMID 31988151
- CASP9 (caspase 9): ExTRI2; PMID 30485589
- SRSF2 (serine and arginine rich splicing factor 2): IntAct; PMID 23663783
- NKTR (natural killer cell triggering receptor): ExTRI2; PMID 32373210
- PCNA (proliferating cell nuclear antigen): ExTRI2; PMID 21555914
- HSPB7 (heat shock protein family B (small) member 7): ExTRI2; PMID 19464326
- SMC1A (structural maintenance of chromosomes 1A): ExTRI2; PMID 37034215
- COL1A1 (collagen type I alpha 1 chain): IntAct; PMID 23663783
- FIP1L1 (factor interacting with PAPOLA and CPSF1): ExTRI2; PMID 32373210
- CFLAR (CASP8 and FADD like apoptosis regulator): ExTRI2; PMID 18806759
- NUMB (NUMB endocytic adaptor protein): ExTRI2; PMID 33319461
- NSD1 (nuclear receptor binding SET domain protein 1): ExTRI2; PMID 29146882
- MALAT1 (metastasis associated lung adenocarcinoma transcript 1): ExTRI2; PMID 30131454
- APP (amyloid beta precursor protein): ExTRI2; PMID 17353911
